Functional roles, each with the reactions it catalyses.

Ribulose bisphosphate carboxylase (EC 4.1.1.39)
  rxn00018: H2O + CO2 + D-Ribulose 1,5-bisphosphate <=> 2 H+ + 2 3-Phosphoglycerate

These steps belong to the SEED subsystem AMP to 3-phosphoglycerate.
Class: Nucleosides and Nucleotides